Organism: Serratia proteamaculans (strain 568)

Sub-pathway: L-kynurenine from L-tryptophan
Step 1 of 2: Tryptophan 2,3-dioxygenase, gene kynA (Spro_3022), UniProt A8GG83, EC 1.13.11.11
  L-tryptophan + O2 = N-formyl-L-kynurenine [RHEA:24536]
  Cofactors: heme
  Function: Heme-dependent dioxygenase that catalyzes the oxidative cleavage of the L-tryptophan (L-Trp) pyrrole ring and converts L-tryptophan to N-formyl-L-kynurenine. Catalyzes the oxidative cleavage of the indole moiety.
  Evidence for the pathway: by sequence model

Pathway: L-tryptophan degradation via kynurenine pathway (amino-acid degradation) in Serratia proteamaculans (strain 568).
